MNXR186222: alpha-L-fucosidase

Reaction: alpha-L-fucose + XXLG xyloglucan oligosaccharide = XXFG xyloglucan oligosaccharide + H2O
Mass and charge balanced.
Compounds:
- alpha-L-fucose (MNXM1364298; chebi:42548), C6H12O5, charge 0, SMILES C[C@@H]1O[C@@H](O)[C@@H](O)[C@H](O)[C@@H]1O
- XXLG xyloglucan oligosaccharide (MNXM9240; metacycM:CPD-13376), C45H76O38, charge 0, SMILES OC[C@H]1O[C@@H](O[C@H]2[C@@H](OC[C@H]3O[C@@H](O[C@H]4[C@H](O)[C@@H](O)C(O)O[C@@H]4CO)[C@H](O)[C@@H](O)[C@@H]3O[C@@H]3O[C@H](CO[C@H]4OC[C@@H](O)[C@H](O)[C@H]4O)[C@@H](O[C@@H]4O[C@H](CO[C@H]5OC[C@@H](O)[C@H](O)[C@H]5O)[C@@H](O)[C@H](O)[C@H]4O)[C@H](O)[C@H]3O)OC[C@@H](O)[C@@H]2O)[C@H](O)[C@@H](O)[C@H]1O
- XXFG xyloglucan oligosaccharide (MNXM89202; metacycM:CPD-13418), C51H86O42, charge 0, SMILES C[C@H]1O[C@@H](O[C@H]2[C@H](O[C@H]3[C@@H](OC[C@H]4O[C@@H](O[C@H]5[C@H](O)[C@@H](O)C(O)O[C@@H]5CO)[C@H](O)[C@@H](O)[C@@H]4O[C@@H]4O[C@H](CO[C@H]5OC[C@@H](O)[C@H](O)[C@H]5O)[C@@H](O[C@@H]5O[C@H](CO[C@H]6OC[C@@H](O)[C@H](O)[C@H]6O)[C@@H](O)[C@H](O)[C@H]5O)[C@H](O)[C@H]4O)OC[C@@H](O)[C@@H]3O)O[C@H](CO)[C@H](O)[C@@H]2O)[C@H](O)[C@@H](O)[C@H]1O
- H2O (WATER; mnx:WATER), H2O, charge 0, SMILES [H]O[H]
EC numbers: 3.2.1.51 (alpha-L-fucosidase)

The same reaction in each source database:
- MetaCyc RXN-19378: XXFG xyloglucan oligosaccharide + H2O => XXLG xyloglucan oligosaccharide + L-fucopyranose
- ModelSEED rxn45296: H2O + XXFG xyloglucan oligosaccharide = L-Fucose + XXLG xyloglucan oligosaccharide
